Plasmenylcholine (cpd11789) in ModelSEED biochemistry

formula C11H20NO7PR2, charge 0, mass 311.0; SMILES */C=C\OCC(COP(=O)([O-])OCC[N+](C)(C)C)OC(*)=O

Synonyms: 1-Alkenyl-2-acylglycerophosphocholine; 2-Acyl-1-(1-alkenyl)-sn-glycero-3-phosphocholine; Choline plasmalogen

KEGG C00958

Formed in:
- 1-Alkenylglycerophosphocholine + Acyl-CoA <=> CoA + Plasmenylcholine (rxn06313, EC 2.3.1.104, 2.3.1.25)
- CDPcholine + 1-Alkenyl-2-acylglycerol <=> CMP + H+ + Plasmenylcholine (rxn06314, EC 2.7.8.22)
- Choline + Plasmenylethanolamine <=> Aminoethanol + Plasmenylcholine (rxn07263, EC 2.6.-.-)
Consumed in:
- H2O + Plasmenylcholine <=> 1-Alkenylglycerophosphocholine + Alkanate (rxn06312, EC 3.1.1.4)
- H2O + Plasmenylcholine <=> Carboxylic acid + 1-Alkenylglycerophosphocholine (rxn11977, EC 3.1.1.4)
- H2O + Plasmenylcholine <=> 1-Alkenylglycerophosphocholine + Fatty acid (rxn39378)